pathway: Carbohydrates

ModelSEED model template for mycobacteria. Each reaction is followed by the functional roles that bring it into a model.

NADH + H2O2 + H+ => 2 H2O + NAD (rxn00066; conditional)
  requires: NADH peroxidase (EC 1.11.1.1)
NAD + D-mannitol, 1-(dihydrogenphosphate) <=> NADH + H+ + D-fructose-6-phosphate (rxn00546; conditional)
  requires: Mannitol-1-phosphate 5-dehydrogenase (EC 1.1.1.17) OR mannitol-1-phosphate 5-dehydrogenase (EC 1.1.1.17)
NAD + D-mannitol, 1-(dihydrogenphosphate) <=> NADH + H+ + D-fructose-6-phosphate (rxn00546; gapfilling)
NAD + D-mannitol, 1-(dihydrogenphosphate) <=> NADH + H+ + D-fructose-6-phosphate (rxn00546; gapfilling)
PPi + D-fructose-6-phosphate <=> Phosphate + H+ + D-fructose-1,6-bisphosphate (rxn00551; conditional)
  requires: Pyrophosphate--fructose 6-phosphate 1-phosphotransferase, beta subunit (EC 2.7.1.90) OR Pyrophosphate--fructose 6-phosphate 1-phosphotransferase, alpha subunit (EC 2.7.1.90)
ATP + CoA + Propionate <=> PPi + AMP + Propionyl-CoA (rxn00674; conditional)
  requires: Propionate--CoA ligase (EC 6.2.1.17)
Phosphoenolpyruvate + Glycerone <=> Pyruvate + Glycerone-phosphate (rxn00745; conditional)
  requires: DHA-specific IIA component OR DHA-specific EI component OR Phosphoenolpyruvate-dihydroxyacetone phosphotransferase (EC 2.7.1.121), subunit DhaM OR Phosphoenolpyruvate-dihydroxyacetone phosphotransferase (EC 2.7.1.121), ADP-binding subunit DhaL OR DHA-specific phosphocarrier protein HPr OR Phosphoenolpyruvate-dihydroxyacetone phosphotransferase (EC 2.7.1.121), dihydroxyacetone binding subunit DhaK OR phosphoenolpyruvate---glycerone phosphotransferase (EC 2.7.1.121)
Pyruvate + H+ <=> CO2 + Acetaldehyde (rxn00168; conditional)
  requires: Pyruvate decarboxylase (EC 4.1.1.1) OR pyruvate decarboxylase (EC 4.1.1.1)
NAD + CoA + ACTN <=> NADH + Acetyl-CoA + H+ + Acetaldehyde (rxn09953; conditional)
  requires: Dihydrolipoamide dehydrogenase of acetoin dehydrogenase (EC 1.8.1.4) AND Acetoin dehydrogenase E1 component beta-subunit (EC 1.2.4.-) AND Dihydrolipoamide acetyltransferase component (E2) of acetoin dehydrogenase complex (EC 2.3.1.-) AND Acetoin dehydrogenase E1 component alpha-subunit (EC 1.2.4.-)
H2O + 1,3-Bisphospho-D-glycerate => Phosphate + H+ + 3-Phosphoglycerate (rxn01103; conditional)
  requires: Acylphosphate phosphohydrolase (EC 3.6.1.7), putative
NAD + Dihydrolipoamide <=> NADH + H+ + Lipoamide (rxn01241; conditional)
  requires: Dihydrolipoamide dehydrogenase of branched-chain alpha-keto acid dehydrogenase (EC 1.8.1.4) OR Dihydrolipoamide dehydrogenase (EC 1.8.1.4) OR Dihydrolipoamide dehydrogenase of 2-oxoglutarate dehydrogenase (EC 1.8.1.4) OR Dihydrolipoamide dehydrogenase of pyruvate dehydrogenase complex (EC 1.8.1.4) OR Dihydrolipoamide dehydrogenase of acetoin dehydrogenase (EC 1.8.1.4) OR Putative Dihydrolipoamide dehydrogenase (EC 1.8.1.4)
H2O + Brachiose => 2 D-Glucose (rxn01259; conditional)
  requires: Oligo-1,6-glucosidase (EC 3.2.1.10)
D-Glucose <=> D-Fructose (rxn00223; conditional)
  requires: Xylose isomerase (EC 5.3.1.5)
ATP + D-Fructose <=> ADP + H+ + D-fructose-6-phosphate (rxn00547; conditional)
  requires: Fructokinase (EC 2.7.1.4)
NAD + 3-Hydroxyisobutyrate <=> NADH + H+ + 3-Oxo-2-methylpropanoate (rxn01480; conditional)
  requires: 3-hydroxyisobutyrate dehydrogenase (EC 1.1.1.31) OR 3-hydroxyacyl-CoA dehydrogenase (EC 1.1.1.35)
NADP + 1,2-Propanediol <=> NADPH + H+ + Lactaldehyde (rxn01879; conditional)
  requires: Putative iron-containing NADPH-dependent propanol dehydrogenase OR aldehyde reductase (EC 1.1.1.21)
O2 + 2 Isobutyryl-CoA => 2 H2O + 2 Methacrylyl-CoA (rxn01923; conditional)
  requires: Butyryl-CoA dehydrogenase (EC 1.3.99.2)
H+ + ALCTT => CO2 + ACTN (rxn02113; conditional)
  requires: Alpha-acetolactate decarboxylase (EC 4.1.1.5)
O2 + 2 2-Methylbutyryl-CoA => 2 H2O + 2 Tiglyl-CoA (rxn02268; conditional)
  requires: Acyl-CoA dehydrogenase, short-chain specific (EC 1.3.99.2) OR Butyryl-CoA dehydrogenase (EC 1.3.99.2)
NAD + (S,S)-2,3-Butanediol <=> NADH + H+ + (S)-Acetoin (rxn02632; conditional)
  requires: 2,3-butanediol dehydrogenase, R-alcohol forming, (R)- and (S)-acetoin-specific (EC 1.1.1.4) OR 2,3-butanediol dehydrogenase, S-alcohol forming, (S)-acetoin-specific (EC 1.1.1.76)
ATP + DKH <=> ADP + H+ + DKHP (rxn03932; conditional)
  requires: 5-keto-2-deoxygluconokinase (EC 2.7.1.92) AND 5-deoxy-glucuronate isomerase (EC 5.3.1.-)
NAD + L-Idonate <=> NADH + H+ + 5-Dehydrogluconate (rxn03953; conditional)
  requires: L-idonate 5-dehydrogenase (EC 1.1.1.264)
NADP + L-Idonate <=> NADPH + H+ + 5-Dehydrogluconate (rxn03954; conditional)
  requires: L-idonate 5-dehydrogenase (EC 1.1.1.264) OR L-idonate 2-dehydrogenase (EC 1.1.1.128)
NADP + GLCN <=> NADPH + H+ + 5-Dehydrogluconate (rxn01278; conditional)
  requires: 5-keto-D-gluconate 5-reductase (EC 1.1.1.69) OR gluconate 5-dehydrogenase (EC 1.1.1.69)
Phosphoenolpyruvate [inside] + N-Acetyl-D-glucosamine [outside] <=> Pyruvate [inside] + N-Acetyl-D-glucosamine 6-phosphate [inside] (rxn05485; conditional)
  requires: Phosphoenolpyruvate-protein phosphotransferase of PTS system (EC 2.7.3.9) AND Phosphocarrier protein of PTS system AND PTS system, N-acetylglucosamine-specific IIB component (EC 2.7.1.69) AND PTS system, N-acetylglucosamine-specific IIC component (EC 2.7.1.69)
Phosphoenolpyruvate [inside] + Dulcose [outside] <=> Pyruvate [inside] + Galactitol 1-phosphate [inside] (rxn05567; conditional)
  requires: PTS system, galactitol-specific IIA component (EC 2.7.1.69) AND PTS system, galactitol-specific IIB component (EC 2.7.1.69) AND Phosphoenolpyruvate-protein phosphotransferase of PTS system (EC 2.7.3.9) AND Phosphocarrier protein of PTS system AND PTS system, galactitol-specific IIC component (EC 2.7.1.69)
TPP + ALCTT <=> Pyruvate + 2-Hydroxyethyl-ThPP (rxn02185; conditional)
  requires: Acetolactate synthase small subunit (EC 2.2.1.6), predicted, Archaeal type OR (Acetolactate synthase small subunit (EC 2.2.1.6) AND Acetolactate synthase large subunit (EC 2.2.1.6)) OR Acetolactate synthase small subunit (EC 2.2.1.6), Xanthomonadales type OR Acetolactate synthase small subunit (EC 2.2.1.6), predicted OR Acetolactate synthase small subunit (EC 2.2.1.6), predicted, Archaeal type 2 OR Acetolactate synthase, catabolic (EC 2.2.1.6) OR acetolactate synthase (EC 2.2.1.6)
2-Oxobutyrate + 2-Hydroxyethyl-ThPP <=> TPP + 2-Aceto-2-hydroxybutanoate (rxn03194; conditional)
  requires: Acetolactate synthase small subunit (EC 2.2.1.6), predicted, Archaeal type OR (Acetolactate synthase small subunit (EC 2.2.1.6) AND Acetolactate synthase large subunit (EC 2.2.1.6)) OR Acetolactate synthase small subunit (EC 2.2.1.6), Xanthomonadales type OR Acetolactate synthase small subunit (EC 2.2.1.6), predicted OR Acetolactate synthase small subunit (EC 2.2.1.6), predicted, Archaeal type 2 OR acetolactate synthase (EC 2.2.1.6)
Phosphoenolpyruvate [inside] + Ursin [outside] <=> Pyruvate [inside] + Arbutin-6P [inside] (rxn05501; conditional)
  requires: PTS system, beta-glucoside-specific IIC component (EC 2.7.1.69) AND Phosphoenolpyruvate-protein phosphotransferase of PTS system (EC 2.7.3.9) AND Phosphocarrier protein of PTS system AND PTS system, beta-glucoside-specific IIA component (EC 2.7.1.69) AND PTS system, beta-glucoside-specific IIB component (EC 2.7.1.69)
Phosphoenolpyruvate [inside] + CELB [outside] <=> Pyruvate [inside] + cellobiose 6-phoshate [inside] (rxn05518; conditional)
  requires: (PTS system, cellobiose-specific IIA component (EC 2.7.1.69) AND PTS system, cellobiose-specific IIC component (EC 2.7.1.69)) OR PTS system, cellobiose-specific IIB component (EC 2.7.1.69)
H2O + cellobiose 6-phoshate => D-Glucose + D-glucose-6-phosphate (rxn00608; conditional)
  requires: 6-phospho-beta-glucosidase (EC 3.2.1.86)
NADP + D-glucose-6-phosphate <=> NADPH + H+ + 6-phospho-D-glucono-1-5-lactone (rxn00604; conditional)
  requires: Glucose-6-phosphate 1-dehydrogenase (EC 1.1.1.49) OR glucose-6-phosphate dehydrogenase (EC 1.1.1.49)
Formate [outside] + H+ [outside] <=> Formate [inside] + H+ [inside] (rxn05559; conditional)
  requires: formate/nitrite transporter family protein OR Formate efflux transporter (TC 2.A.44 family)
NADH + H+ + (2E)-Hexadecenoyl-CoA => NAD + Palmitoyl-CoA (rxn05732; conditional)
  requires: Acyl-CoA dehydrogenase, short-chain specific (EC 1.3.99.2)
H2O + NAD + Aminoacetaldehyde => NADH + Glycine + 2 H+ (rxn05735; conditional)
  requires: Aldehyde dehydrogenase (EC 1.2.1.3)
CO2 + H+ + Succinyl-CoA + Reducedferredoxin <=> CoA + 2-Oxoglutarate + Oxidizedferredoxin (rxn05939; conditional)
  requires: 2-oxoglutarate oxidoreductase, alpha subunit (EC 1.2.7.3) OR 2-oxoglutarate oxidoreductase, gamma subunit (EC 1.2.7.3) OR 2-oxoglutarate oxidoreductase, beta subunit (EC 1.2.7.3) OR 2-oxoglutarate oxidoreductase, delta subunit, putative (EC 1.2.7.3)
2-Oxoglutarate [outside] + H+ [outside] <=> 2-Oxoglutarate [inside] + H+ [inside] (rxn05493; conditional)
  requires: 2-oxoglutarate/malate translocator OR Alpha-ketoglutarate permease
NADH + H+ + Ubiquinone-8 => NAD + Ubiquinol-8 (rxn08975; conditional)
  requires: NADH dehydrogenase (EC 1.6.99.3) OR NADH dehydrogenase, subunit 5
NADH + H+ + 2-Demethylmenaquinone 8 => NAD + 2-Demethylmenaquinol 8 (rxn08976; conditional)
  requires: NADH dehydrogenase (EC 1.6.99.3) OR NADH dehydrogenase, subunit 5
Glycerol-3-phosphate + 2-Demethylmenaquinone 8 => Glycerone-phosphate + 2-Demethylmenaquinol 8 (rxn08558; conditional)
  requires: Aerobic glycerol-3-phosphate dehydrogenase (EC 1.1.5.3) OR (Anaerobic glycerol-3-phosphate dehydrogenase subunit A (EC 1.1.5.3) AND Anaerobic glycerol-3-phosphate dehydrogenase subunit B (EC 1.1.5.3))
Glycerol-3-phosphate + Menaquinone 8 => Glycerone-phosphate + Menaquinol 8 (rxn08557; conditional)
  requires: Aerobic glycerol-3-phosphate dehydrogenase (EC 1.1.5.3) OR (Anaerobic glycerol-3-phosphate dehydrogenase subunit A (EC 1.1.5.3) AND Anaerobic glycerol-3-phosphate dehydrogenase subunit B (EC 1.1.5.3))
Glycolate + Menaquinone 8 => Glyoxalate + Menaquinol 8 (rxn08656; conditional)
  requires: Glycolate dehydrogenase (EC 1.1.99.14), subunit GlcD AND Glycolate dehydrogenase (EC 1.1.99.14), FAD-binding subunit GlcE AND Glycolate dehydrogenase (EC 1.1.99.14), iron-sulfur subunit GlcF
H+ [outside] + Glycolate [outside] <=> H+ [inside] + Glycolate [inside] (rxn05470; conditional)
  requires: Glycolate permease
Glycolate + Ubiquinone-8 <=> Glyoxalate + Ubiquinol-8 (rxn08655; conditional)
  requires: Glycolate dehydrogenase (EC 1.1.99.14), subunit GlcD AND Glycolate dehydrogenase (EC 1.1.99.14), FAD-binding subunit GlcE AND Glycolate dehydrogenase (EC 1.1.99.14), iron-sulfur subunit GlcF
H2O + NAD + Glyoxalate <=> NADH + 2 H+ + Oxalate (rxn05734; conditional)
  requires: Aldehyde dehydrogenase (EC 1.2.1.3)
H2O + alpha-Methyl-D-glucoside <=> D-Glucose + Methanol (rxn09978; conditional)
  requires: Beta-glucosidase (EC 3.2.1.21)
H2O [inside] + ATP [inside] + D-Glucose [outside] => ADP [inside] + Phosphate [inside] + D-Glucose [inside] + H+ [inside] (rxn05147; conditional)
  requires: (Multiple sugar ABC transporter, substrate-binding protein AND Multiple sugar ABC transporter, membrane-spanning permease protein MsmF AND Multiple sugar ABC transporter, membrane-spanning permease protein MsmG) OR Multiple sugar ABC transporter, ATP-binding protein
Maltose + Amylotriose <=> D-Glucose + Maltotetraose (rxn08126; conditional)
  requires: 4-alpha-glucanotransferase (amylomaltase) (EC 2.4.1.25)
Maltose + Maltotetraose <=> D-Glucose + Maltopentaose (rxn08127; conditional)
  requires: 4-alpha-glucanotransferase (amylomaltase) (EC 2.4.1.25)
Maltose + Maltopentaose <=> D-Glucose + Maltohexaose (rxn08128; conditional)
  requires: 4-alpha-glucanotransferase (amylomaltase) (EC 2.4.1.25)
Maltose + Maltohexaose <=> D-Glucose + Maltoheptaose (rxn08129; conditional)
  requires: 4-alpha-glucanotransferase (amylomaltase) (EC 2.4.1.25)
H2O + Maltoheptaose <=> D-Glucose + Maltohexaose (rxn08936; conditional)
  requires: Oligo-1,6-glucosidase (EC 3.2.1.10)
H2O + Maltohexaose <=> D-Glucose + Maltopentaose (rxn08935; conditional)
  requires: Oligo-1,6-glucosidase (EC 3.2.1.10)
H2O + Maltopentaose <=> D-Glucose + Maltotetraose (rxn08934; conditional)
  requires: Oligo-1,6-glucosidase (EC 3.2.1.10)
H2O + Maltotetraose <=> D-Glucose + Amylotriose (rxn08933; conditional)
  requires: Oligo-1,6-glucosidase (EC 3.2.1.10)
H2O [inside] + ATP [inside] + Amylotriose [outside] => ADP [inside] + Phosphate [inside] + H+ [inside] + Amylotriose [inside] (rxn05608; conditional)
  requires: Maltoporin (maltose/maltodextrin high-affinity receptor, phage lambda receptor protein) OR (Maltose/maltodextrin transport ATP-binding protein MalK (EC 3.6.3.19) AND Maltose/maltodextrin ABC transporter, substrate binding periplasmic protein MalE AND Maltose/maltodextrin ABC transporter, permease protein MalF AND Maltose/maltodextrin ABC transporter, permease protein MalG)
H2O + Amylotriose <=> D-Glucose + Maltose (rxn05746; conditional)
  requires: Oligo-1,6-glucosidase (EC 3.2.1.10)
H2O [inside] + ATP [inside] + Maltose [outside] => ADP [inside] + Phosphate [inside] + H+ [inside] + Maltose [inside] (rxn05170; conditional)
  requires: Maltoporin (maltose/maltodextrin high-affinity receptor, phage lambda receptor protein) OR Maltose/maltodextrin transport ATP-binding protein MalK (EC 3.6.3.19) OR (Multiple sugar ABC transporter, substrate-binding protein AND Multiple sugar ABC transporter, membrane-spanning permease protein MsmF AND Multiple sugar ABC transporter, membrane-spanning permease protein MsmG) OR Multiple sugar ABC transporter, ATP-binding protein OR (Predicted rhamnose oligosaccharide ABC transport system, permease component 2 AND Predicted rhamnose oligosaccharide ABC transport system, substrate-binding component AND Predicted rhamnose oligosaccharide ABC transport system, permease component) OR (Maltose/maltodextrin ABC transporter, substrate binding periplasmic protein MalE AND Maltose/maltodextrin ABC transporter, permease protein MalF AND Maltose/maltodextrin ABC transporter, permease protein MalG)
H2O + beta-Methylglucoside <=> D-Glucose + Methanol (rxn09979; conditional)
  requires: Beta-glucosidase (EC 3.2.1.21)
5 H2O + Dextrin => 6 D-Glucose (rxn09989; conditional)
  requires: Oligo-1,6-glucosidase (EC 3.2.1.10)
NADH + H+ + (2E)-Hexenoyl-CoA => NAD + Hexanoyl-CoA (rxn10010; conditional)
  requires: Acyl-CoA dehydrogenase, short-chain specific (EC 1.3.99.2)
NADH + H+ + (2E)-Octenoyl-CoA => NAD + Octanoyl-CoA (rxn10011; conditional)
  requires: Acyl-CoA dehydrogenase, short-chain specific (EC 1.3.99.2)
NADH + H+ + (2E)-Decenoyl-CoA => NAD + Decanoyl-CoA (rxn10012; conditional)
  requires: Acyl-CoA dehydrogenase, short-chain specific (EC 1.3.99.2)
NADH + H+ + (2E)-Dodecenoyl-CoA => NAD + Lauroyl-CoA (rxn10013; conditional)
  requires: Acyl-CoA dehydrogenase, short-chain specific (EC 1.3.99.2)
NADH + H+ + (2E)-Tetradecenoyl-CoA => NAD + Myristoyl-CoA (rxn10014; conditional)
  requires: Acyl-CoA dehydrogenase, short-chain specific (EC 1.3.99.2)
Succinate [outside] + 3 H+ [outside] <=> Succinate [inside] + 3 H+ [inside] (rxn10157; conditional)
  requires: C4-dicarboxylate transporter DcuB AND C4-dicarboxylate transporter DcuA
Phosphoenolpyruvate [inside] + LACT [outside] <=> Pyruvate [inside] + Lactose-6-phosphate [inside] (rxn10865; conditional)
  requires: PTS system, lactose-specific IIC component (EC 2.7.1.69) OR PTS system, lactose-specific IIA component (EC 2.7.1.69) OR PTS system, lactose-specific IIB component (EC 2.7.1.69)
Ubiquinone-8 + tricarballylate <=> cis-Aconitate + Ubiquinol-8 (rxn12500; conditional)
  requires: TcuA: flavoprotein used to oxidize tricarballylate to cis-aconitate AND TcuB: works with TcuA to oxidize tricarballylate to cis-aconitate
H2O + Glucose-1-phosphate => Phosphate + D-Glucose (rxn00221; conditional)
  requires: Glucose-1-phosphatase (EC 3.1.3.10)
Citrate <=> Acetate + Oxaloacetate (rxn00265; conditional)
  requires: Citrate lyase beta chain (EC 4.1.3.6) OR Citrate lyase alpha chain (EC 4.1.3.6) OR Citrate lyase gamma chain, acyl carrier protein (EC 4.1.3.6) OR citrate (pro-3S)-lyase (EC 4.1.3.6)
L-Malate + Menaquinone 8 => Oxaloacetate + Menaquinol 8 (rxn08901; conditional)
  requires: Malate:quinone oxidoreductase (EC 1.1.5.4)
NADH + H+ + Menaquinone 8 => NAD + Menaquinol 8 (rxn08971; conditional)
  requires: NADH dehydrogenase (EC 1.6.99.3) OR NADH dehydrogenase, subunit 5
UDP-glucose + D-glucose-6-phosphate <=> UDP + H+ + Trehalose 6-phosphate (rxn00605; conditional)
  requires: Alpha,alpha-trehalose-phosphate synthase [UDP-forming] (EC 2.4.1.15)
Phosphate + Trehalose 6-phosphate <=> D-glucose-6-phosphate + beta-D-Glucose 1-phosphate (rxn04020; conditional)
  requires: Trehalose 6-phosphate phosphorylase (EC 2.4.1.216)
Inositol 1-phosphate <=> D-glucose-6-phosphate (rxn00609; conditional)
  requires: Inositol-1-phosphate synthase (EC 5.5.1.4)
Glycerol => H2O + Lactaldehyde (rxn00769; conditional)
  requires: Glycerol dehydratase medium subunit (EC 4.2.1.30) OR Glycerol dehydratase large subunit (EC 4.2.1.30) OR Glycerol dehydratase small subunit (EC 4.2.1.30)
H2O [inside] + ATP [inside] + Glycerol-3-phosphate [outside] => ADP [inside] + Phosphate [inside] + H+ [inside] + Glycerol-3-phosphate [inside] (rxn05158; conditional)
  requires: Glycerol-3-phosphate ABC transporter, ATP-binding protein UgpC (TC 3.A.1.1.3) OR Glycerol-3-phosphate ABC transporter, periplasmic glycerol-3-phosphate-binding protein (TC 3.A.1.1.3) OR Glycerol-3-phosphate ABC transporter, permease protein UgpE (TC 3.A.1.1.3) OR Glycerol-3-phosphate ABC transporter, permease protein UgpA (TC 3.A.1.1.3)
H+ [outside] + Glycerol-3-phosphate [outside] <=> H+ [inside] + Glycerol-3-phosphate [inside] (rxn05578; conditional)
  requires: Glycerol-3-phosphate transporter
Glycerol-3-phosphate + Ubiquinone-8 => Glycerone-phosphate + Ubiquinol-8 (rxn08556; conditional)
  requires: Aerobic glycerol-3-phosphate dehydrogenase (EC 1.1.5.3) OR (Anaerobic glycerol-3-phosphate dehydrogenase subunit A (EC 1.1.5.3) AND Anaerobic glycerol-3-phosphate dehydrogenase subunit B (EC 1.1.5.3))
H2O [inside] + ATP [inside] + D-Ribose [outside] => ADP [inside] + Phosphate [inside] + H+ [inside] + D-Ribose [inside] (rxn05160; conditional)
  requires: (Ribose ABC transport system, ATP-binding protein RbsA (TC 3.A.1.2.1) AND Ribose ABC transport system, periplasmic ribose-binding protein RbsB (TC 3.A.1.2.1) AND Ribose ABC transport system, permease protein RbsC (TC 3.A.1.2.1) AND Ribose ABC transport system, high affinity permease RbsD (TC 3.A.1.2.1)) OR Putative ribose uptake protein RbsU, GRP transporter family (TC 2.A.7.5)
H2O [inside] + ATP [inside] + D-Ribose [inside] => ADP [inside] + Phosphate [inside] + H+ [inside] + D-Ribose [outside] (rxn05644; conditional)
  requires: Ribose ABC transport system, ATP-binding protein RbsA (TC 3.A.1.2.1) AND Ribose ABC transport system, periplasmic ribose-binding protein RbsB (TC 3.A.1.2.1) AND Ribose ABC transport system, permease protein RbsC (TC 3.A.1.2.1) AND Ribose ABC transport system, high affinity permease RbsD (TC 3.A.1.2.1)
H+ [outside] + Cytidine [outside] <=> H+ [inside] + Cytidine [inside] (rxn05198; conditional)
  requires: Nucleoside permease NupC OR Nucleoside permease nupG
H+ [outside] + Uridine [outside] <=> H+ [inside] + Uridine [inside] (rxn05199; conditional)
  requires: Nucleoside permease NupC OR Nucleoside permease nupG
H+ [outside] + Thymidine [outside] <=> H+ [inside] + Thymidine [inside] (rxn05200; conditional)
  requires: Nucleoside permease NupC OR Nucleoside permease nupG
H+ [outside] + Deoxycytidine [outside] <=> H+ [inside] + Deoxycytidine [inside] (rxn05205; conditional)
  requires: Nucleoside permease NupC OR Nucleoside permease nupG
L-Malate [outside] + Na+ [outside] <=> L-Malate [inside] + Na+ [inside] (rxn05207; conditional)
  requires: Malate Na(+) symporter OR 2-oxoglutarate/malate translocator
H+ [inside] + L-Malate [inside] + D-Lactate [outside] + Na+ [outside] <=> H+ [outside] + L-Malate [outside] + D-Lactate [inside] + Na+ [inside] (rxn05208; conditional)
  requires: Malate Na(+) symporter
2 H+ [outside] + L-Malate [outside] + L-Lactate [inside] + Na+ [inside] <=> 2 H+ [inside] + L-Malate [inside] + L-Lactate [outside] + Na+ [outside] (rxn05604; conditional)
  requires: Malate Na(+) symporter
H+ [outside] + L-Lactate [outside] <=> H+ [inside] + L-Lactate [inside] (rxn05602; conditional)
  requires: L-lactate permease
Ca2+ [outside] + H+ [outside] + Citrate [outside] <=> Ca2+ [inside] + H+ [inside] + Citrate [inside] (rxn05213; conditional)
  requires: Ca(2+) Citrate symporter (TC 2.A.11.1.2)
H+ [outside] + Citrate [outside] + Mg [outside] <=> H+ [inside] + Citrate [inside] + Mg [inside] (rxn05214; conditional)
  requires: Mg(2+) Citrate transporter (TC 2.A.11.1.1)
H+ [outside] + Mg [outside] + Isocitrate [outside] <=> H+ [inside] + Mg [inside] + Isocitrate [inside] (rxn05589; conditional)
  requires: Mg(2+) Citrate transporter (TC 2.A.11.1.1)
H+ [outside] + Inosine [outside] <=> H+ [inside] + Inosine [inside] (rxn05316; conditional)
  requires: Nucleoside permease NupC OR Nucleoside permease nupG
H+ [outside] + Deoxyadenosine [outside] <=> H+ [inside] + Deoxyadenosine [inside] (rxn05317; conditional)
  requires: Nucleoside permease nupG AND Nucleoside permease NupC
H+ [outside] + Adenosine [outside] <=> H+ [inside] + Adenosine [inside] (rxn05318; conditional)
  requires: Nucleoside permease NupC OR Nucleoside permease nupG
H2O [inside] + ATP [inside] + Thyminose [outside] => ADP [inside] + Phosphate [inside] + H+ [inside] + Thyminose [inside] (rxn05549; conditional)
  requires: Ribose ABC transport system, ATP-binding protein RbsA (TC 3.A.1.2.1) AND Ribose ABC transport system, periplasmic ribose-binding protein RbsB (TC 3.A.1.2.1) AND Ribose ABC transport system, permease protein RbsC (TC 3.A.1.2.1) AND Ribose ABC transport system, high affinity permease RbsD (TC 3.A.1.2.1)
H+ [outside] + Aminoethanol [outside] <=> H+ [inside] + Aminoethanol [inside] (rxn05551; conditional)
  requires: Ethanolamine permease
2 Phosphate [inside] + D-glucose-6-phosphate [outside] <=> 2 Phosphate [outside] + D-glucose-6-phosphate [inside] (rxn05563; conditional)
  requires: Hexose phosphate transport protein UhpT
H2O + Arbutin-6P <=> D-glucose-6-phosphate + Quinol (rxn08025; conditional)
  requires: 6-phospho-beta-glucosidase (EC 3.2.1.86)
H+ [outside] + D-Mucic acid [outside] <=> H+ [inside] + D-Mucic acid [inside] (rxn05565; conditional)
  requires: D-glucarate permease OR D-galactarate permease
H+ [outside] + GLCN [outside] <=> H+ [inside] + GLCN [inside] (rxn05571; conditional)
  requires: L-idonate, D-gluconate, 5-keto-D-gluconate transporter OR High-affinity gluconate transporter GntT OR Gluconate permease, Bsu4004 homolog
H+ [outside] + D-Glucarate [outside] <=> H+ [inside] + D-Glucarate [inside] (rxn05572; conditional)
  requires: D-glucarate permease OR D-galactarate permease
Glycerol [inside] <=> Glycerol [outside] (rxn05581; conditional)
  requires: Glycerol uptake facilitator protein
H+ [outside] + L-Inositol [outside] <=> H+ [inside] + L-Inositol [inside] (rxn05593; conditional)
  requires: Major myo-inositol transporter IolT OR Minor myo-inositol transporter IolF
H+ [outside] + L-Malate [outside] <=> H+ [inside] + L-Malate [inside] (rxn05605; conditional)
  requires: Anaerobic C4-dicarboxylate transporter DcuB OR C4-dicarboxylate transport protein OR 2-oxoglutarate/malate translocator
L-Malate + Ubiquinone-8 => Oxaloacetate + Ubiquinol-8 (rxn08900; conditional)
  requires: Malate:quinone oxidoreductase (EC 1.1.5.4)
H+ [outside] + Melibiose [outside] <=> H+ [inside] + Melibiose [inside] (rxn05612; conditional)
  requires: Melibiose carrier protein, Na+/melibiose symporter
H+ [outside] + L-Rhamnose [outside] <=> H+ [inside] + L-Rhamnose [inside] (rxn05646; conditional)
  requires: L-rhamnose-proton symporter
H+ [outside] + Sorbitol [outside] <=> H+ [inside] + Sorbitol [inside] (rxn05648; conditional)
  requires: Glucitol/sorbitol-specific transport protein gutA
H+ [outside] + 2-keto-3-deoxygluconate [outside] <=> H+ [inside] + 2-keto-3-deoxygluconate [inside] (rxn05681; conditional)
  requires: 2-keto-3-deoxygluconate permease (KDG permease)
Phosphate + Glycogen <=> Glucose-1-phosphate + glycogen(n-1) (rxn05740; conditional)
  requires: Maltodextrin phosphorylase (EC 2.4.1.1) OR Glycogen phosphorylase (EC 2.4.1.1)
ADPglucose + glycogen(n-1) <=> ADP + Glycogen (rxn08615; conditional)
  requires: Glycogen synthase, ADP-glucose transglucosylase (EC 2.4.1.21)
Glycolate + 2-Demethylmenaquinone 8 => Glyoxalate + 2-Demethylmenaquinol 8 (rxn08657; conditional)
  requires: Glycolate dehydrogenase (EC 1.1.99.14), subunit GlcD AND Glycolate dehydrogenase (EC 1.1.99.14), FAD-binding subunit GlcE AND Glycolate dehydrogenase (EC 1.1.99.14), iron-sulfur subunit GlcF
D-Lactate + Ubiquinone-8 => Pyruvate + Ubiquinol-8 (rxn08783; conditional)
  requires: D-lactate dehydrogenase (EC 1.1.1.28)
Phosphate + Maltopentaose <=> Glucose-1-phosphate + Maltotetraose (rxn08941; conditional)
  requires: Maltodextrin phosphorylase (EC 2.4.1.1)
Phosphate + Maltohexaose <=> Glucose-1-phosphate + Maltopentaose (rxn08942; conditional)
  requires: Maltodextrin phosphorylase (EC 2.4.1.1)
Phosphate + Maltoheptaose <=> Glucose-1-phosphate + Maltohexaose (rxn08943; conditional)
  requires: Maltodextrin phosphorylase (EC 2.4.1.1)
D-Gulitol [outside] <=> D-Gulitol [inside] (rxn09661; conditional)
  requires: Glucitol/sorbitol-specific transport protein gutA
L-Aspartate [outside] + 3 H+ [outside] <=> L-Aspartate [inside] + 3 H+ [inside] (rxn10155; conditional)
  requires: C4-dicarboxylate transporter DcuB AND C4-dicarboxylate transporter DcuA
2 Phosphate [inside] + L-Fucose 1-phosphate [outside] <=> 2 Phosphate [outside] + L-Fucose 1-phosphate [inside] (rxn10188; conditional)
  requires: Hexose phosphate transport protein UhpT
H+ + Malonate => CO2 + Acetate (rxn12206; conditional)
  requires: Malonate decarboxylase delta subunit AND Phosphoribosyl-dephospho-CoA transferase (EC 2.7.7.-) AND Malonate decarboxylase gamma subunit AND Malonyl CoA acyl carrier protein transacylase (EC 2.3.1.39) AND Malonate decarboxylase alpha subunit AND Malonate decarboxylase beta subunit AND Triphosphoribosyl-dephospho-CoA synthetase (EC 2.7.8.25)
Malonate [outside] + Na+ [outside] <=> Malonate [inside] + Na+ [inside] (rxn12432; conditional)
  requires: Malonate transporter, MadM subunit AND Malonate transporter, MadL subunit